YlaC regulon
Bacillus subtilis 168, DBTBS 4.1

RNA polymerase ECF(extracytoplasmic function)-type sigma factor

Positions: relative to the transcription start

Activated targets (4):
Operon ylaABCD
  - ylaA, hypothetical protein: site TGTTTCATCTTGAAACTTTTTGAAAAGTCCGCTGTCTAACCGAATGAGGCCTTAA at -45:+10, Matsumoto T, et al. (2005): DB NB PE RACE-PCR; Asai K, et al. (2003): AR
  - ylaB, hypothetical protein
  - ylaC
  - ylaD
